# ALOX12
Organism: Homo sapiens
Protein name: Polyunsaturated fatty acid lipoxygenase ALOX12

Receptors in cell-cell communication lists:
- CYSLTR1 (Cysteinyl leukotriene receptor 1): listed by OmniPath ligrecextra
- FPR2 (N-formyl peptide receptor 2): listed by OmniPath ligrecextra; PMID 33082511